Glycan: (Glc)1 (LAra)1 (LRha)2
KEGG glycan G08008

[Properties]
- Mass: 604.6
- Composition: (Glc)1 (LAra)1 (LRha)2

[Cross-references]
- CCSD
- GlyTouCan: G83493RJ
- JCGGDB: JCGG-STR013647
